fatty acid β-oxidation IV (unsaturated, even number)

Organisms with evidence: Arabidopsis thaliana, Cucumis sativus
Source: PlantCyc 17.0

Reactions in order:
1. a 2,3,4-saturated (3R)-3-hydroxyacyl-CoA <=> a 2,3,4-saturated (3S)-3-hydroxyacyl-CoA (EC 5.1.2.3; OHBUTYRYL-COA-EPIM-RXN)
   enzyme: D-3-hydroxyacyl-CoA epimerase [Cucumis sativus], encoded by MFP-a; evidence: PMID 8051146. Note: At least three forms of multifunctional protein (MFP) have been purified from cucumber peroxisome. MFP I (74 kDa) is a trifunctional enzyme possessing 2-enoyl-CoA hydratase (L-3-hydroxyacyl-CoA hydro-lyase), D-3-hydroxyacyl-CoA epimerase and L-3-hydroxyacyl-CoA dehydrogenase activities. MFP II (76.5 kDa) and MFP III (81 kDa) are tetrafunctional enzymes having delta-3, delta2-enoyl-CoA isomerase, 2-enoyl-CoA hydratase (L-3-hydroxyacyl-CoA hydro-lyase), D-3-hydroxyacyl-CoA epimerase and L-3-hydroxyacyl-CoA dehydrogenase activities. In addition, a cDNA clone was reported to encode a tetrafunctional MFP but differs from MFP II and MFP III. Expressing the cDNA in E. coli and characterization of the purified recombinant protein revealed four activities, delta-3, delta2-enoyl-CoA isomerase, 2-enoyl-CoA hydratase (L-3-hydroxyacyl-CoA hydro-lyase), D-3-hydroxyacyl-CoA epimerase and L-3-hydroxyacyl-CoA dehydrogenase activities. The ratio of the four activities is 1:4000:3:20.
   enzyme: D-3-hydroxyacyl-CoA epimerase [Cucumis sativus], gene not recorded (protein MFP III); evidence: PMID 7766696, 8051146. Note: At least three forms of multifunctional protein (MFP) have been purified from cucumber peroxisome. MFP I (74 kDa) is a trifunctional enzyme possessing 2-enoyl-CoA hydratase (L-3-hydroxyacyl-CoA hydro-lyase), D-3-hydroxyacyl-CoA epimerase and L-3-hydroxyacyl-CoA dehydrogenase activities. MFP II (76.5 kDa) and MFP III (81 kDa) are tetrafunctional enzymes having delta-3, delta2-enoyl-CoA isomerase, 2-enoyl-CoA hydratase (L-3-hydroxyacyl-CoA hydro-lyase), D-3-hydroxyacyl-CoA epimerase and L-3-hydroxyacyl-CoA dehydrogenase activities. In addition, a cDNA clone was reported to encode a tetrafunctional MFP but differs from MFP II and MFP III. Expressing the cDNA in E. coli and characterization of the purified recombinant protein revealed four activities, delta-3, delta2-enoyl-CoA isomerase, 2-enoyl-CoA hydratase (L-3-hydroxyacyl-CoA hydro-lyase), D-3-hydroxyacyl-CoA epimerase and L-3-hydroxyacyl-CoA dehydrogenase activities. The ratio of the four activities is 1:4000:3:20.
2. a 2,3,4-saturated (3R)-3-hydroxyacyl-CoA <=> a (2E)-2-enoyl-CoA + H2O (EC 4.2.1.119; RXN-7699)
   enzyme: 3-hydroxyacyl-CoA dehydratase [Brassica napus], gene not recorded; evidence: PMID 10907783. Note: The 3-hydroxyacyl-CoA dehydratase activity was detected in rapeseeds. No further characterization of the enzyme is available.
   enzyme: 3R-hydroxyacyl-CoA dehydratase [Arabidopsis thaliana], encoded by AT1G76150; located in peroxisome; evidence: PMID 16982622. Note: AT1G76150 encodes a monofunctional enoyl-CoA hydratase 2. In-vitro enzyme assays demonstrated that the Arabidopsis enoyl-CoA hydratase 2 catalyzed the reversible conversion of trans-2-enoyl-CoA to 3R-hydroxyacyl-CoA. Overexpression and underexpression followed by metabolic profiling indicated that in vivo the enzyme is involved in degradation of fatty acids with a cis-unsaturated double bond at an even-number carbon.
   enzyme: D-3-hydroxyacyl-CoA hydro-lyase [Cucumis sativus], gene not recorded
3. a (2E,4Z)-2,4-dienoyl-CoA + NADPH + H+ => a (3E)-3-enoyl-CoA + NADP+ (EC 1.3.1.124; RXN-7835)
   enzyme: 2,4-dienoyl-CoA reductase [Cucumis sativus], gene not recorded
4. a (3E)-3-enoyl-CoA <=> a (2E)-2-enoyl-CoA (EC 5.3.3.8; RXN-7836)
   enzyme: delta-3, delta2-enoyl-CoA isomerase [Cucumis sativus], gene not recorded
   enzyme: δ-3, δ-2-enoyl-CoA isomerase [Cucumis sativus], encoded by MFP-a; evidence: PMID 8051146. Note: At least three forms of multifunctional protein (MFP) have been purified from cucumber peroxisome. MFP I (74 kDa) is a trifunctional enzyme possessing 2-enoyl-CoA hydratase (L-3-hydroxyacyl-CoA hydro-lyase), D-3-hydroxyacyl-CoA epimerase and L-3-hydroxyacyl-CoA dehydrogenase activities. MFP II (76.5 kDa) and MFP III (81 kDa) are tetrafunctional enzymes having delta-3, delta2-enoyl-CoA isomerase, 2-enoyl-CoA hydratase (L-3-hydroxyacyl-CoA hydro-lyase), D-3-hydroxyacyl-CoA epimerase and L-3-hydroxyacyl-CoA dehydrogenase activities. In addition, a cDNA clone was reported to encode a tetrafunctional MFP but differs from MFP II and MFP III. Expressing the cDNA in E. coli and characterization of the purified recombinant protein revealed four activities, delta-3, delta2-enoyl-CoA isomerase, 2-enoyl-CoA hydratase (L-3-hydroxyacyl-CoA hydro-lyase), D-3-hydroxyacyl-CoA epimerase and L-3-hydroxyacyl-CoA dehydrogenase activities. The ratio of the four activities is 1:4000:3:20.
   enzyme: delta3, delta2-enoyl-CoA isomerase [Arabidopsis thaliana], encoded by IBR10 (AT4G14430); evidence: PMID 18657232, 17951448, 18725356. Note: ECI2 along with two other genes (ECI1, ECI3) in the Arabidopsis genome encode delta3-delta2-enoyl-CoA isomerases. Functional complementation experiments using a yeast mutant indicate that all three genes are functional. In vitro enzyme assays confirm the activity of ECI2 and ECI3. ECI1 and ECI2 are located in the peroxisome. The gene encoding this enzyme was also identified in a screen for indole-3-butyric acid (IBA)-resistant mutants and called IBR3. This enzyme is predicted to catalyze a step in a β-oxidation-like conversion of the IBA storage compound to the biologically active auxin, indole-3-acetic acid (IAA).
   enzyme: delta3, delta2-enoyl-CoA isomerase [Arabidopsis thaliana], encoded by AT1G65520, AT4G14440; evidence: PMID 18657232. Note: There are three genes in the Arabidopsis genome encoding delta3-delta2-enoyl-CoA isomerase. Functional complementation experiment of a yeast mutant indicated all three genes are functional. In vitro enzyme assay also confirmed activity of ECI2 and ECI3. However, unlike ECI1 and ECI2 which are located in the peroxisome, ECI3 is located in the cytosol, not a location where fatty acid degradation occurs. It was speculated that ECI3 may still function in the cis/trans isomerization of similar double bonds of cytosolic metabolites.
   enzyme: δ-3, δ-2-enoyl-CoA isomerase [Cucumis sativus], gene not recorded (protein MFP III); evidence: PMID 7766696, 8051146. Note: At least three forms of multifunctional protein (MFP) have been purified from cucumber peroxisome. MFP I (74 kDa) is a trifunctional enzyme possessing 2-enoyl-CoA hydratase (L-3-hydroxyacyl-CoA hydro-lyase), D-3-hydroxyacyl-CoA epimerase and L-3-hydroxyacyl-CoA dehydrogenase activities. MFP II (76.5 kDa) and MFP III (81 kDa) are tetrafunctional enzymes having delta-3, delta2-enoyl-CoA isomerase, 2-enoyl-CoA hydratase (L-3-hydroxyacyl-CoA hydro-lyase), D-3-hydroxyacyl-CoA epimerase and L-3-hydroxyacyl-CoA dehydrogenase activities. In addition, a cDNA clone was reported to encode a tetrafunctional MFP but differs from MFP II and MFP III. Expressing the cDNA in E. coli and characterization of the purified recombinant protein revealed four activities, delta-3, delta2-enoyl-CoA isomerase, 2-enoyl-CoA hydratase (L-3-hydroxyacyl-CoA hydro-lyase), D-3-hydroxyacyl-CoA epimerase and L-3-hydroxyacyl-CoA dehydrogenase activities. The ratio of the four activities is 1:4000:3:20.
5. a (2E)-2-enoyl-CoA + H2O <=> a 2,3,4-saturated (3S)-3-hydroxyacyl-CoA (EC 4.2.1.17; ENOYL-COA-HYDRAT-RXN)
   enzyme: L-3-hydroxyacyl-CoA hydro-lyase [Cucumis sativus], encoded by MFP-a; evidence: PMID 8051146. Note: At least three forms of multifunctional protein (MFP) have been purified from cucumber peroxisome. MFP I (74 kDa) is a trifunctional enzyme possessing 2-enoyl-CoA hydratase (L-3-hydroxyacyl-CoA hydro-lyase), D-3-hydroxyacyl-CoA epimerase and L-3-hydroxyacyl-CoA dehydrogenase activities. MFP II (76.5 kDa) and MFP III (81 kDa) are tetrafunctional enzymes having delta-3, delta2-enoyl-CoA isomerase, 2-enoyl-CoA hydratase (L-3-hydroxyacyl-CoA hydro-lyase), D-3-hydroxyacyl-CoA epimerase and L-3-hydroxyacyl-CoA dehydrogenase activities. In addition, a cDNA clone was reported to encode a tetrafunctional MFP but differs from MFP II and MFP III. Expressing the cDNA in E. coli and characterization of the purified recombinant protein revealed four activities, delta-3, delta2-enoyl-CoA isomerase, 2-enoyl-CoA hydratase (L-3-hydroxyacyl-CoA hydro-lyase), D-3-hydroxyacyl-CoA epimerase and L-3-hydroxyacyl-CoA dehydrogenase activities. The ratio of the four activities is 1:4000:3:20.
   enzyme: enoyl-CoA hydratase [Arabidopsis thaliana], encoded by AT3G06860, AIM1 (AT4G29010)
   enzyme: L-3-hydroxyacyl-CoA hydro-lyase [Cucumis sativus], gene not recorded (protein MFP III); evidence: PMID 7766696, 8051146. Note: At least three forms of multifunctional protein (MFP) have been purified from cucumber peroxisome. MFP I (74 kDa) is a trifunctional enzyme possessing 2-enoyl-CoA hydratase (L-3-hydroxyacyl-CoA hydro-lyase), D-3-hydroxyacyl-CoA epimerase and L-3-hydroxyacyl-CoA dehydrogenase activities. MFP II (76.5 kDa) and MFP III (81 kDa) are tetrafunctional enzymes having delta-3, delta2-enoyl-CoA isomerase, 2-enoyl-CoA hydratase (L-3-hydroxyacyl-CoA hydro-lyase), D-3-hydroxyacyl-CoA epimerase and L-3-hydroxyacyl-CoA dehydrogenase activities. In addition, a cDNA clone was reported to encode a tetrafunctional MFP but differs from MFP II and MFP III. Expressing the cDNA in E. coli and characterization of the purified recombinant protein revealed four activities, delta-3, delta2-enoyl-CoA isomerase, 2-enoyl-CoA hydratase (L-3-hydroxyacyl-CoA hydro-lyase), D-3-hydroxyacyl-CoA epimerase and L-3-hydroxyacyl-CoA dehydrogenase activities. The ratio of the four activities is 1:4000:3:20.
   follows step 2

Genes (7): MFP-a, AT1G76150, IBR10, AT1G65520, AT4G14440, AT3G06860, AIM1

Identifier: PWY-5138
Pathway class: Fatty Acid Degradation
Linked pathways: a 2,3,4-saturated (3S)-3-hydroxyacyl-CoA -> fatty acid β-oxidation II (plant peroxisome); an acyl-CoA -> fatty acid β-oxidation II (plant peroxisome)
Expected taxonomic range: Embryophyta
References: PMID 1879422, 11080293, 11755682, 3369860, 3369861, 2013292, 1108029

Summary:
Some of the most prevalent fatty acids in lipid storage tissues, such as linoleate and α-linolenate, contain cis-double bonds on even-numbered carbons. When such fatty acids are processed by the first enzyme of the core β-oxidation pathway, short-chain acyl-CoA oxidase (see fatty acid β-oxidation II (plant peroxisome)), they are converted into a (2E,4Z)-2,4-dienoyl-CoA. This intermediate cannot proceed directly through the core β-oxidation pathway, and must be processed via either of two alternative routes. In the first route a (2E,4Z)-2,4-dienoyl-CoA enters the so called reductase/isomerase pathway, which involves the enzymes 2,4-dienoyl-CoA reductase and delta-3, delta2-enoyl-CoA isomerase. In this route the dienoyl-CoA is converted to a (2E)-2-enoyl-CoA, which can be processed further by the core β-oxidation pathway. Alternatively, a (2E,4Z)-2,4-dienoyl-CoA can be converted to a (2Z)-2-enoyl-CoA through one more cycle of core beta-oxidation pathway. A cis-2-enoyl-CoA cannot be completely degraded via the core β-oxidation pathway since its hydratation yields a 2,3,4-saturated (3R)-3-hydroxyacyl-CoA which is not a substrate for L-3-hydroxyacyl-CoA dehydrogenase. Thus, the D-3-hydroxyacyl-CoA enters the so called epimerase pathway that involves converting a 2,3,4-saturated (3R)-3-hydroxyacyl-CoA to a 2,3,4-saturated (3S)-3-hydroxyacyl-CoA by D-3-hydroxyacyl-CoA epimerase. Alternatively, this conversion can be performed by two stereo-specific enoyl-CoA hydratases. The L-3-hydroxyacyl-CoA then returns to the core β-oxidation pathway for complete degradation. The δ-3, δ-2-enoyl-CoA isomerase and D-3-hydroxyacyl-CoA epimerase activities, together with two enzyme activities also found in the core β-oxidation pathway, namely L-3-hydroxyacyl-CoA hydro-lyase (2-enoyl-CoA hydratase I) and L-3-hydroxyacyl-CoA dehydrogenase, are attributed to a single multifunctional protein (MFP). Studies in Cucumis sativus cotyledon suggested the epimerase pathway is much more effective than the reductase/isomerase pathway [PMID 1879422], whereas studies in Arabidopsis thaliana indicated that both pathways have a similar contribution [PMID 11080293].
